EC 2.3.1.B43: protein-lysine desuccinylase (NAD+) (BRENDA) (part 3 of 6)

Rajabi, N.; Auth, M.; Troelsen, K.R.; Pannek, M.; Bhatt, D.P.; Fontenas, M.; Hirschey, M.D.; Steegborn, C.; Madsen, A.S.; Olsen, C.A. Mechanism-based inhibitors of the human sirtuin 5 deacylase structure-activity relationship, biostructural, and kinetic insight (2017), Angew. Chem. Int. Ed. Engl., 56, 14836-14841 .
Organisms: Danio rerio, Homo sapiens
Protein: sirt5 (Q6DHI5) [Danio rerio]; SIRT5 (Q9NXA8) [Homo sapiens]
Natural substrates and products: NAD+ + [protein]-N6-succinyl-L-lysine -> nicotinamide + [protein]-L-lysine + 2'-O-succinyl-ADP-ribose [Homo sapiens, Danio rerio]
Cofactors: NAD+ [Homo sapiens, Danio rerio]
Inhibitors (-): 5-[(5-[[(benzyloxy)carbonyl]amino]-6-[(diphenylmethyl)amino]-6-oxohexyl)amino]-5-sulfanylidenepentanoic acid [Homo sapiens]; 5-[(5-[[(benzyloxy)carbonyl]amino]-6-[[(naphthalen-1-yl)methyl]amino]-6-oxohexyl)amino]-5-sulfanylidenepentanoic acid [Homo sapiens]; 5-[(5-[[(benzyloxy)carbonyl]amino]-6-[[2-(1H-indol-3-yl)ethyl]amino]-6-oxohexyl)amino]-5-sulfanylidenepentanoic acid [Homo sapiens]; 5-[(6-amino-5-[[(benzyloxy)carbonyl]amino]-6-oxohexyl)amino]-5-sulfanylidenepentanoic acid [Homo sapiens]; 5-[(6-[(1,3-benzothiazol-5-yl)amino]-5-[[(benzyloxy)carbonyl]amino]-6-oxohexyl)amino]-5-sulfanylidenepentanoic acid [Homo sapiens]; 5-[(6-[(adamantan-1-yl)amino]-5-[[(benzyloxy)carbonyl]amino]-6-oxohexyl)amino]-5-sulfanylidenepentanoic acid [Homo sapiens]; 5-[[5-[[(benzyloxy)carbonyl]amino]-6-oxo-6-([(1S)-2-oxo-1-phenyl-2-[(propan-2-yl)amino]ethyl]amino)hexyl]amino]-5-sulfanylidenepentanoic acid [Homo sapiens]; the acyl-substrate specificity of SIRT5 is adapted to selectively inhibit this isozyme. Synthesis and evaluation of mechanism-based inhibitors of SIRT5, structure-activity relationship, overview [Danio rerio, Homo sapiens]; N-[(7S)-7-[[(benzyloxy)carbonyl]amino]-8-([(2S)-3-(1H-indol-3-yl)-1-oxo-1-[(propan-2-yl)amino]propan-2-yl]amino)-8-oxooctanoyl]-beta-alanine [Homo sapiens]; N-[(benzyloxy)carbonyl]-5-[2-(4-carboxybutanoyl)hydrazinyl]-L-norvalyl-N-propan-2-yl-L-tryptophanamide [Homo sapiens]; N2-(benzenesulfonyl)-N6-[(2-carboxyethyl)carbamothioyl]-L-lysyl-L-tryptophanamide [Homo sapiens]; N2-(benzylcarbamoyl)-N6-[(2-carboxyethyl)carbamothioyl]-L-lysyl-L-tryptophanamide [Homo sapiens]; N2-benzoyl-N6-[(2-carboxyethyl)carbamothioyl]-L-lysyl-L-tryptophanamide [Homo sapiens]; N2-[(benzyloxy)carbonyl]-N6-(4-carboxy-2,2-difluorobutanoyl)-L-lysyl-N-propan-2-yl-L-tryptophanamide [Homo sapiens]; N2-[(benzyloxy)carbonyl]-N6-(4-carboxybutanethioyl)lysyl-L-tryptophanamide [Homo sapiens]; N2-[(benzyloxy)carbonyl]-N6-(4-carboxybutanethioyl)lysyl-L-tryptophyl-L-aspartamide [Homo sapiens]; N2-[(benzyloxy)carbonyl]-N6-(4-carboxybutanethioyl)lysyl-L-tryptophyl-L-phenylalaninamide [Homo sapiens]; N2-[(benzyloxy)carbonyl]-N6-(4-carboxybutanethioyl)lysyl-L-tyrosinamide [Homo sapiens]; N2-[(benzyloxy)carbonyl]-N6-(4-carboxybutanethioyl)lysyl-N-propan-2-yl-D-tryptophanamide [Homo sapiens]; N2-[(benzyloxy)carbonyl]-N6-(4-carboxybutanethioyl)lysyl-N-propan-2-yl-L-alaninamide [Homo sapiens]; N2-[(benzyloxy)carbonyl]-N6-(4-carboxybutanethioyl)lysyl-N-propan-2-yl-L-prolinamide [Homo sapiens]; N2-[(benzyloxy)carbonyl]-N6-(4-carboxybutanethioyl)lysyl-N-propan-2-yl-L-tryptophanamide (enzyme binding structure, crystal structure analysis) [Homo sapiens]; N2-[(benzyloxy)carbonyl]-N6-(4-carboxybutanethioyl)lysyl-N-[(2S)-1,4-diamino-1-oxobutan-2-yl]-L-tryptophanamide [Homo sapiens]; N2-[(benzyloxy)carbonyl]-N6-(4-carboxybutanethioyl)lysylglycinamide [Homo sapiens]; N2-[(benzyloxy)carbonyl]-N6-ethanethioyl-L-lysyl-N-propan-2-yl-L-tryptophanamide [Homo sapiens]; N2-[(benzyloxy)carbonyl]-N6-[(2-carboxyethoxy)carbonyl]-L-lysyl-N-propan-2-yl-L-tryptophanamide [Homo sapiens]; N2-[(benzyloxy)carbonyl]-N6-[(2-carboxyethyl)carbamothioyl]-L-lysyl-L-tryptophanamide [Homo sapiens]; N2-[(benzyloxy)carbonyl]-N6-[(2-carboxyethyl)carbamothioyl]-L-lysyl-N-adamantan-1-yl-L-tryptophanamide [Homo sapiens]; N2-[(benzyloxy)carbonyl]-N6-[(2-carboxyethyl)carbamothioyl]-L-lysyl-N-cyclopropyl-L-tryptophanamide [Homo sapiens]; N2-[(benzyloxy)carbonyl]-N6-[(2-carboxyethyl)carbamothioyl]-L-lysyl-N-propan-2-yl-L-tryptophanamide (enzyme binding structure, crystal structure analysis) [Homo sapiens]; N2-[(benzyloxy)carbonyl]-N6-[(2-carboxyethyl)carbamothioyl]-L-lysyl-N-[(2S)-1-methoxy-3-phenylpropan-2-yl]-L-tryptophanamide [Homo sapiens]; N2-[(benzyloxy)carbonyl]-N6-[(2-carboxyethyl)carbamoyl]-L-lysyl-N-propan-2-yl-L-tryptophanamide [Homo sapiens]; N2-[(benzyloxy)carbonyl]-N6-[(3R)-4-carboxy-3-methylbutanoyl]-L-lysyl-N-propan-2-yl-L-tryptophanamide [Homo sapiens]; N2-[(benzyloxy)carbonyl]-N6-[(3S)-4-carboxy-3-methylbutanoyl]-L-lysyl-N-propan-2-yl-L-tryptophanamide [Homo sapiens]
Inhibitors (-): N2-[(benzyloxy)carbonyl]-N6-[(carboxymethyl)carbamothioyl]-L-lysyl-N-propan-2-yl-L-tryptophanamide [Homo sapiens]; N6-[(2-carboxyethyl)carbamothioyl]-N2-(3-fluorobenzene-1-sulfonyl)-L-lysyl-L-tryptophanamide [Homo sapiens]; N6-[(2-carboxyethyl)carbamothioyl]-N2-(3-fluorobenzene-1-sulfonyl)-L-lysyl-N-cyclobutyl-L-tryptophanamide [Homo sapiens]; N6-[(2-carboxyethyl)carbamothioyl]-N2-(3-fluorobenzene-1-sulfonyl)-L-lysyl-N-cyclopentyl-L-tryptophanamide [Homo sapiens]; N6-[(2-carboxyethyl)carbamothioyl]-N2-(3-fluorobenzene-1-sulfonyl)-L-lysyl-N-cyclopropyl-L-tryptophanamide [Homo sapiens]; N6-[(2-carboxyethyl)carbamothioyl]-N2-(3-phenylpropanoyl)-L-lysyl-L-tryptophanamide [Homo sapiens]; N6-[(2-carboxyethyl)carbamothioyl]-N2-(4-methoxybenzene-1-sulfonyl)-L-lysyl-L-tryptophanamide [Homo sapiens]; N6-[(2-carboxyethyl)carbamothioyl]-N2-(4-nitrobenzene-1-sulfonyl)-L-lysyl-L-tryptophanamide [Homo sapiens]; N6-[(2-carboxyethyl)carbamothioyl]-N2-(naphthalene-2-sulfonyl)-L-lysyl-L-tryptophanamide [Homo sapiens]; N6-[(2-carboxyethyl)carbamothioyl]-N2-(phenylacetyl)-L-lysyl-L-tryptophanamide [Homo sapiens]; N6-[(2-carboxyethyl)carbamothioyl]-N2-(phenylcarbamoyl)-L-lysyl-L-tryptophanamide [Homo sapiens]; N6-[(2-carboxyethyl)carbamothioyl]-N2-(quinoline-8-sulfonyl)-L-lysyl-L-tryptophanamide [Homo sapiens]; N6-[(2-carboxyethyl)carbamothioyl]-N2-[4-(trifluoromethyl)benzene-1-sulfonyl]-L-lysyl-L-tryptophanamide [Homo sapiens]; N6-[N-[(benzyloxy)carbonyl]-L-gamma-glutamyl]-N2-[(benzyloxy)carbonyl]-L-lysyl-N-propan-2-yl-L-tryptophanamide [Homo sapiens]
Function: evolution (sirtuins are a family of NAD+-dependent silent information regulator 2 (Sir2) enzymes that catalyze the removal of acyl groups from epsilon-N-amino groups of lysine residues in the proteome) [Homo sapiens, Danio rerio]
Localisation: mitochondrion [Homo sapiens, Danio rerio]
Names used: hSIRT5 [Homo sapiens]; SIRT5 [Homo sapiens, Danio rerio]; sirtuin 5 [Homo sapiens, Danio rerio]; sirtuin 5 deacylase [Homo sapiens, Danio rerio]; sirtuin-5 [Danio rerio]; zSIRT5 [Danio rerio]

Du, Y.; Hu, H.; Hua, C.; Du, K.; Wei, T. Tissue distribution, subcellular localization, and enzymatic activity analysis of human SIRT5 isoforms (2018), Biochem. Biophys. Res. Commun., 503, 763-769 .
Organisms: Homo sapiens
Protein: SIRT5 (Q9NXA8)
Substrates and products: synthsis of substrate peptide (2-Abz)-GVLK (succ)A [Y (3-NO2)]GV-NH2
Cofactors: NAD+
Metals and ions: Mg2+ (required)
Function: evolution (SIRT5 gene encodes for four SIRT5 protein isoforms, namely SIRT5iso1, SIRT5iso2, SIRT5iso3, and SIRT5iso4); physiological function (potential role of isozyme SIRT5iso2 in neuron system)
Localisation: cytoplasm (SIRT5 isozyme 4 is mainly localized in the cytoplasm); mitochondrion (SIRT5 isozymes 1, 2 and 3 are mitochondria-localized. The full-length SIRT5 protein (SIRT5iso1) contains the N-terminal 36 amino acid mitochondrial localization signal (MLS) peptide)
Source tissue: 16-HBE14o cell; A-549 cell; adipose tissue; bladder; blood; bone; brain; connective tissue; embryo; esophagus; eye; heart; HEK-293T cell; HeLa cell; Hep-G2 cell; HHL-5 cell; HL-7702 cell; hypophysis; intestine; K-562 cell; kidney; liver; lung; lymph node; mammary gland; the SIRT5 gene is widely expressed, but expression patterns of different isoforms vary in tissues, expression analysis, overview; mouth; NCI-H1299 cell; neuron (SIRT5 isozyme 2); pancreas; placenta; prostate gland; skin; stomach; testis; thymus; thyroid gland; trachea; uterine cervix; uterus
Subunits: x * 34000, isozyme SIRT5iso1, SDS-PAGE; the full-length SIRT5 protein (SIRT5iso1) contains the N-terminal 36 amino acid mitochondrial localization signal peptide and the remaining NAD+-dependent deacylase domain
pH optimum: 8 (assay at)
Temperature optimum: 37 °C (assay at)
Cloning: SIRT5 isozymes, DNA and amino acid sequence determination and analysis
Purification: purification of SIRT5 isozymes from HepG2 cells
Names used: SIRT5; SIRT5iso1; SIRT5iso2; SIRT5iso3; SIRT5iso4

Hang, T.; Chen, W.; Wu, M.; Zhan, L.; Wang, C.; Jia, N.; Zhang, X.; Zang, J. Structural insights into the molecular mechanism underlying Sirt5-catalyzed desuccinylation of histone peptides (2019), Biochem. J., 476, 211-223 .
Organisms: Homo sapiens
Protein: SIRT5 (Q9NXA8)
Natural substrates and products: Sirt5 catalyzes the desuccinylation of histone peptides, molecular mechanism, overview. Human Sirt5 is a ubiquitous desuccinylase that catalyzes the desuccinylation of diverse histone succinyl sites with sequence selectivity. Among the 13 identified sites, H2BK116su is the most favorable Sirt5 substrate, with H4K12su showing the lowest catalytic efficiency and no activity observed in the presence of H4K31su; NAD+ + [protein]-N6-succinyl-L-lysine -> nicotinamide + [protein]-L-lysine + 2'-O-succinyl-ADP-ribose
Substrates and products: essential role for the conserved main chain hydrogen bonds formed by the succinyl lysine (0), +1, and +3 sites for substrate-enzyme recognition. A proline residue at the +1 site of the histone succinylation substrate is unfavorable for Sirt5 interaction. Molecular mechanism underlying the sequence-selective desuccinylase activity of Sirt5, overview. No activity with H4K31su, and mutant substrates H3K9(4-15)-S10Psu and H3K56(51-62)-S57Psu. Usage of peptides of histone substrates; NAD+ + [histone H2A]-N6-succinyl-L-lysine95 -> nicotinamide + [histone H2A]-L-lysine95 + 2'-O-succinyl-ADP-ribose (complete desuccinylation); NAD+ + [histone H2A]-N6-succinyl-L-lysine9_(4-15)-A10G peptide -> nicotinamide + [histone H2A]-L-lysine9_(4-15)-A10G peptide + 2'-O-succinyl-ADP-ribose (partial desuccinylation, mutant peptide substrate); NAD+ + [histone H2B]-N6-succinyl-L-lysine116 -> nicotinamide + [histone H2B]-L-lysine116 + 2'-O-succinyl-ADP-ribose (complete desuccinylation); NAD+ + [histone H2B]-N6-succinyl-L-lysine120 -> nicotinamide + [histone H2B]-L-lysine120 + 2'-O-succinyl-ADP-ribose (complete desuccinylation); NAD+ + [histone H2B]-N6-succinyl-L-lysine34 -> nicotinamide + [histone H2B]-L-lysine34 + 2'-O-succinyl-ADP-ribose (complete desuccinylation); NAD+ + [histone H2B]-N6-succinyl-L-lysine9 -> nicotinamide + [histone H2B]-L-lysine9 + 2'-O-succinyl-ADP-ribose (partial desuccinylation); NAD+ + [histone H3]-N6-succinyl-L-lysine122 -> nicotinamide + [histone H3]-L-lysine122 + 2'-O-succinyl-ADP-ribose (complete desuccinylation); NAD+ + [histone H3]-N6-succinyl-L-lysine14 -> nicotinamide + [histone H3]-L-lysine14 + 2'-O-succinyl-ADP-ribose (partial desuccinylation, low activity); NAD+ + [histone H3]-N6-succinyl-L-lysine14_(9-20)-A15G peptide -> nicotinamide + [histone H3]-L-lysine14_(9-20)-A15G peptide + 2'-O-succinyl-ADP-ribose (partial desuccinylation, mutant peptide substrate); NAD+ + [histone H3]-N6-succinyl-L-lysine56 -> nicotinamide + [histone H3]-L-lysine56 + 2'-O-succinyl-ADP-ribose (complete desuccinylation); NAD+ + [histone H3]-N6-succinyl-L-lysine79 -> nicotinamide + [histone H3]-L-lysine79 + 2'-O-succinyl-ADP-ribose (partial desuccinylation); NAD+ + [histone H3]-N6-succinyl-L-lysine9 -> nicotinamide + [histone H3]-L-lysine9 + 2'-O-succinyl-ADP-ribose (complete desuccinylation); NAD+ + [histone H4]-N6-succinyl-L-lysine12 -> nicotinamide + [histone H4]-L-lysine12 + 2'-O-succinyl-ADP-ribose (partial desuccinylation); NAD+ + [histone H4]-N6-succinyl-L-lysine31 -> nicotinamide + [histone H4]-L-lysine31 + 2'-O-succinyl-ADP-ribose; NAD+ + [histone H4]-N6-succinyl-L-lysine31_(26-37)-P32A peptide -> nicotinamide + [histone H4]-L-lysine31_(26-37)-P32A peptide + 2'-O-succinyl-ADP-ribose (partial desuccinylation, mutant peptide substrate); NAD+ + [histone H4]-N6-succinyl-L-lysine77 -> nicotinamide + [histone H4]-L-lysine77 + 2'-O-succinyl-ADP-ribose (almost complete desuccinylation); NAD+ + [histone H4]-N6-succinyl-L-lysine91 -> nicotinamide + [histone H4]-L-lysine91 + 2'-O-succinyl-ADP-ribose (complete desuccinylation)
Cofactors: NAD+
KM: 0.06051 mM for [histone H3]-N6-succinyl-L-lysine122 (pH 7.5, 37°C, recombinant enzyme); 0.06173 mM for [histone H2B]-N6-succinyl-L-lysine116 (pH 7.5, 37°C, recombinant enzyme); 0.06583 mM for [histone H4]-N6-succinyl-L-lysine31_(26-37)-P32A peptide (pH 7.5, 37°C, recombinant enzyme); 0.07717 mM for [histone H3]-N6-succinyl-L-lysine9 (pH 7.5, 37°C, recombinant enzyme); 0.08018 mM for [histone H2A]-N6-succinyl-L-lysine95 (pH 7.5, 37°C, recombinant enzyme); 0.08268 mM for [histone H4]-N6-succinyl-L-lysine77 (pH 7.5, 37°C, recombinant enzyme); 0.08489 mM for [histone H3]-N6-succinyl-L-lysine79 (pH 7.5, 37°C, recombinant enzyme); 0.08777 mM for [histone H2B]-N6-succinyl-L-lysine120 (pH 7.5, 37°C, recombinant enzyme); 0.09551 mM for [histone H3]-N6-succinyl-L-lysine14 (pH 7.5, 37°C, recombinant enzyme); 0.09973 mM for [histone H2B]-N6-succinyl-L-lysine34 (pH 7.5, 37°C, recombinant enzyme); 0.10072 mM for [histone H4]-N6-succinyl-L-lysine12 (pH 7.5, 37°C, recombinant enzyme); 0.10178 mM for [histone H4]-N6-succinyl-L-lysine91 (pH 7.5, 37°C, recombinant enzyme); 0.10228 mM for [histone H2A]-N6-succinyl-L-lysine9_(4-15)-A10G peptide (pH 7.5, 37°C, recombinant enzyme); 0.10442 mM for [histone H3]-N6-succinyl-L-lysine14_(9-20)-A15G peptide (pH 7.5, 37°C, recombinant enzyme); 0.13153 mM for [histone H4]-N6-succinyl-L-lysine31 (pH 7.5, 37°C, recombinant enzyme); 0.17932 mM for [histone H3]-N6-succinyl-L-lysine56 (pH 7.5, 37°C, recombinant enzyme)
kcat: 0.178 s-1 for [histone H3]-N6-succinyl-L-lysine122 (pH 7.5, 37°C, recombinant enzyme); 0.186 s-1 for [histone H3]-N6-succinyl-L-lysine14_(9-20)-A15G peptide (pH 7.5, 37°C, recombinant enzyme); 0.189 s-1 for [histone H4]-N6-succinyl-L-lysine31_(26-37)-P32A peptide (pH 7.5, 37°C, recombinant enzyme); 0.199 s-1 for [histone H2A]-N6-succinyl-L-lysine9_(4-15)-A10G peptide (pH 7.5, 37°C, recombinant enzyme); 0.2 s-1 for [histone H3]-N6-succinyl-L-lysine14 (pH 7.5, 37°C, recombinant enzyme); 0.202 s-1 for [histone H4]-N6-succinyl-L-lysine12 (pH 7.5, 37°C, recombinant enzyme); 0.208 s-1 for [histone H4]-N6-succinyl-L-lysine77 (pH 7.5, 37°C, recombinant enzyme); 0.213 s-1 for [histone H3]-N6-succinyl-L-lysine79 (pH 7.5, 37°C, recombinant enzyme); 0.219 s-1 for [histone H2A]-N6-succinyl-L-lysine95 (pH 7.5, 37°C, recombinant enzyme); 0.224 s-1 for [histone H4]-N6-succinyl-L-lysine31 (pH 7.5, 37°C, recombinant enzyme); 0.279 s-1 for [histone H2B]-N6-succinyl-L-lysine120 (pH 7.5, 37°C, recombinant enzyme); 0.294 s-1 for [histone H4]-N6-succinyl-L-lysine91 (pH 7.5, 37°C, recombinant enzyme); 0.297 s-1 for [histone H2B]-N6-succinyl-L-lysine116 (pH 7.5, 37°C, recombinant enzyme); 0.314 s-1 for [histone H2B]-N6-succinyl-L-lysine34 (pH 7.5, 37°C, recombinant enzyme); 0.336 s-1 for [histone H3]-N6-succinyl-L-lysine9 (pH 7.5, 37°C, recombinant enzyme); 0.512 s-1 for [histone H3]-N6-succinyl-L-lysine56 (pH 7.5, 37°C, recombinant enzyme)
kcat/KM: 1.7 mM-1 s-1 for [histone H4]-N6-succinyl-L-lysine31 (pH 7.5, 37°C, recombinant enzyme); 1.78 mM-1 s-1 for [histone H3]-N6-succinyl-L-lysine14_(9-20)-A15G peptide (pH 7.5, 37°C, recombinant enzyme); 1.95 mM-1 s-1 for [histone H2A]-N6-succinyl-L-lysine9_(4-15)-A10G peptide (pH 7.5, 37°C, recombinant enzyme); 2.01 mM-1 s-1 for [histone H4]-N6-succinyl-L-lysine12 (pH 7.5, 37°C, recombinant enzyme); 2.09 mM-1 s-1 for [histone H3]-N6-succinyl-L-lysine14 (pH 7.5, 37°C, recombinant enzyme); 2.51 mM-1 s-1 for [histone H3]-N6-succinyl-L-lysine79 (pH 7.5, 37°C, recombinant enzyme); 2.52 mM-1 s-1 for [histone H4]-N6-succinyl-L-lysine77 (pH 7.5, 37°C, recombinant enzyme); 2.73 mM-1 s-1 for [histone H2A]-N6-succinyl-L-lysine95 (pH 7.5, 37°C, recombinant enzyme); 2.86 mM-1 s-1 for [histone H3]-N6-succinyl-L-lysine56 (pH 7.5, 37°C, recombinant enzyme); 2.87 mM-1 s-1 for [histone H4]-N6-succinyl-L-lysine31_(26-37)-P32A peptide (pH 7.5, 37°C, recombinant enzyme); 2.89 mM-1 s-1 for [histone H4]-N6-succinyl-L-lysine91 (pH 7.5, 37°C, recombinant enzyme); 2.94 mM-1 s-1 for [histone H3]-N6-succinyl-L-lysine122 (pH 7.5, 37°C, recombinant enzyme); 3.15 mM-1 s-1 for [histone H2B]-N6-succinyl-L-lysine34 (pH 7.5, 37°C, recombinant enzyme); 3.18 mM-1 s-1 for [histone H2B]-N6-succinyl-L-lysine120 (pH 7.5, 37°C, recombinant enzyme); 4.35 mM-1 s-1 for [histone H3]-N6-succinyl-L-lysine9 (pH 7.5, 37°C, recombinant enzyme); 4.81 mM-1 s-1 for [histone H2B]-N6-succinyl-L-lysine116 (pH 7.5, 37°C, recombinant enzyme)
Function: molecular mechanism underlying the sequence-selective desuccinylase activity of Sirt5, overview. Human Sirt5 is a ubiquitous desuccinylase that catalyzes the desuccinylation of diverse histone succinyl sites with sequence selectivity. Among the 13 identified sites, H2BK116su is the most favorable Sirt5 substrate, with H4K12su showing the lowest catalytic efficiency and no activity observed in the presence of H4K31su; physiological function (human sirtuin 5 (Sirt5) catalyzes the sequence-selective desuccinylation of numerous histone succinyl sites. Compared with Sirt1, 2, 3, and 6, enzyme Sirt5 exhibits relatively weak deacetylation activity but can more efficiently remove negatively charged modifications, such as malonylation, glutarylation, and especially succinylation, from lysine residues. Sirt5 is considered a desuccinylase)
Localisation: mitochondrion; although Sirt5 localizes mainly in the mitochondria, a slight amount of Sirt5 is detected in the nuclear fraction; nucleus
pH optimum: 7.5 (assay at)
Temperature optimum: 37 °C (assay at)
Crystal structure: purified recombinant enzyme SIRT5 in complex with succinylated histones, crystals of Sirt5-H4K122su and Sirt5-H2AK95su complexes are obtained from 0.1 M sodium cacodylate, pH 5.5, and 25% w/v PEG 4000 at 22°C. Sirt5-H4K91su complex is crystallized from 0.1 M Bis-Tris, pH 5.5, and 25% w/v PEG 3350, and Sirt5-H2BK120su complex is grown in 0.2 M sodium acetate trihydrate, 0.1 M sodium cacodylate trihydrate, pH 6.5, and 30% w/v PEG 8000, X-ray diffraction structure determination and analysis at 1.70-2.30 A resolution, molecular replacement using the structures PDB ID 3RIY as a searching model
Cloning: gene SIRT5, recombinant expression of His-tagged enzyme in Escherichia coli strains Rosetta2(DE3) and BL21(DE3)
Purification: recombinant His-tagged enzyme from Escherichia coli strain Rosetta2(DE3) by nickel affinity chromatography and gel filtration
Names used: histone desuccinylase; SIRT5

Wang, F.; Wang, K.; Xu, W.; Zhao, S.; Ye, D.; Wang, Y.; Xu, Y.; Zhou, L.; Chu, Y.; Zhang, C.; Qin, X.; Yang, P.; Yu, H. SIRT5 desuccinylates and activates pyruvate kinase M2 to block macrophage IL-1beta production and to prevent DSS-induced colitis in mice (2017), Cell Rep., 19, 2331-2344 .
Organisms: Mus musculus
Protein: Sirt5 (A0A1Y7VM56)
Natural substrates and products: NAD+ + [pyruvate kinase M2]-N6-succinyl-L-lysine311 -> nicotinamide + [pyruvate kinase M2]-L-lysine311 + 2'-O-succinyl-ADP-ribose (SIRT5 desuccinylates and activates PKM2)
Substrates and products: NAD+ + [pyruvate kinase M2]-N6-succinyl-L-lysine311 -> nicotinamide + [pyruvate kinase M2]-L-lysine311 + 2'-O-succinyl-ADP-ribose (SIRT5 also desuccinylates recombinant Flag-tagged PKM2 substrate, but does not but affect its malonylation and glutarylation. The K311E mutation and K311E/K498E double mutation of PKM2 both increase the succinylation level of PKM2 by about 25%, while mutations K62R/E, K135R/E, and K498R/E have no significant effect)
Cofactors: NAD+
Function: malfunction (Sirt5-deficiency-mediated IL-1beta upregulation in LPS-stimulated macrophages, which can be attenuated by activation of PKM2 using TEPP-46. Sirt5-deficient mice are more susceptible to dextran sodium sulfate (DSS)-induced colitis, which is associated with Sirt5 deficiency prompted PKM2 hypersuccinylation and boosted IL-1beta production. Both activation of PKM2 and neutralization of IL-1beta in vivo confer protection against dextran sodium sulfate (DSS)-induced colitis in Sirt5-deficiency mice); physiological function (SIRT5 plays an important role in inhibiting inflammation. SIRT5 suppresses the pro-inflammatory response in macrophages at least in part by regulating PKM2 succinylation, activity, and function. SIRT5 desuccinylates and activates pyruvate kinase M2 (PKM2) to block macrophage IL-1beta production and to prevent DSS-induced colitis in mice. Lys311 is a key succinylated site in the regulation of PKM2 activity. SIRT5-regulated hypersuccinylation inhibits the pyruvate kinase activity of PKM2 by promoting its tetramer-to-dimer transition. A succinylation-mimetic PKM2 K311E mutation promotes nuclear accumulation and increases protein kinase activity. SIRT5-dependent succinylation promotes PKM2 entry into nucleus, where a complex of PKM2-HIF1alpha is formed at the promoter of interleukin-1beta gene in LPS-stimulated macrophages. SIRT5-dependent succinylation promotes PKM2 dimerization and increases its protein kinase activity)
Localisation: mitochondrion
Variants: generation of Sirt5-KO mice
Cloning: gene SIRT5, recombinant expression of tagged SIRT5 in HEK-293T cells, coexpression of wild-type and mutant protein kinase M2s, i.e. wild-type and mutants K62R/E, K135R/E, K311R/E, K498R/E, K311R/K498R, and K311E/K498E. Interactions between endogenous PKM2 and ectopically expressed FLAG-tagged PKM2, including the wild-type PKM2, the K311R mutant, and the succinylation-mimic K311E mutant, overview
Names used: SIRT5

Liu, S.; Ji, S.; Yu, Z.J.; Wang, H.L.; Cheng, X.; Li, W.J.; Jing, L.; Yu, Y.; Chen, Q.; Yang, L.L.; Li, G.B.; Wu, Y. Structure-based discovery of new selective small-molecule sirtuin 5 inhibitors (2018), Chem. Biol. Drug Des., 91, 257-268 .
Organisms: Homo sapiens
Protein: SIRT5 (Q9NXA8)
Substrates and products: NAD+ + benzyl-(N6-succinyl)Lys-7-amido-4-methylcoumarin -> nicotinamide + benzyl-Lys-7-amido-4-methylcoumarin + 2'-O-succinyl-ADP-ribose (fluorogenic substrate)
Cofactors: NAD+
Inhibitors (-): 2-cyano-3-[5-(4-cyanophenyl)furan-2-yl]-N-(3,4-dimethylphenyl)propanamide; 2-cyano-N-(3,4-dimethylphenyl)-3-[5-(4-nitrophenyl)furan-2-yl]propanamide; 3',5'-dimethyl-1'-phenyl-1H,1'H-[3,4'-bipyrazole]-5-carboxylic acid (21.54% inhibition at 0.1 mM); 3-chloro-5-(3,4-dimethoxyphenyl)-7-(trifluoromethyl)pyrazolo[1,5-a]pyrimidine-2-carboxylic acid (30.85% inhibition at 0.1 mM); 3-hydroxy-5-(morpholine-4-sulfonyl)naphthalene-2-carboxylic acid (9.2% inhibition at 0.1 mM); 3-hydroxy-5-[(prop-2-en-1-yl)sulfamoyl]naphthalene-2-carboxylic acid (17.43% inhibition at 0.1 mM); 3-[3-[5-(4-carboxyphenyl)furan-2-yl]-2-cyanopropanamido]benzoic acid; 3-[5-[2-cyano-3-(3,4-dimethylanilino)-3-oxopropyl]furan-2-yl]benzoic acid; 4-(3,4-dimethyl-6-oxopyrano[2,3-c]pyrazol-1(6H)-yl)benzoic acid (18.70% inhibition at 0.1 mM); 4-(5-[(Z)-[1-(3-chloro-4-methylphenyl)-3-methyl-5-oxo-1,5-dihydro-4H-pyrazol-4-ylidene]methyl]furan-2-yl)benzoic acid (94.3% inhibition at 0.1 mM); 4-(5-[2-cyano-3-[(2,3-dihydro-1,4-benzodioxin-6-yl)amino]-3-oxopropyl]furan-2-yl)benzoic acid; 4-(5-[2-cyano-3-[3-(methylcarbamoyl)anilino]-3-oxopropyl]furan-2-yl)benzoic acid; 4-(5-[2-cyano-3-[4-cyano-3-(trifluoromethyl)anilino]-3-oxopropyl]furan-2-yl)benzoic acid; 4-(5-[3-[(2H-1,3-benzodioxol-5-yl)amino]-2-cyano-3-oxopropyl]furan-2-yl)benzoic acid; 4-(5-[3-[4-chloro-3-(trifluoromethyl)anilino]-2-cyano-3-oxopropyl]furan-2-yl)benzoic acid; 4-(6-tert-butyl-2H-1,3-benzoxazin-3(4H)-yl)benzoic acid (24.54% inhibition at 0.1 mM); 4-([(Z)-[2-(2-bromophenyl)-5-oxo-1,3-oxazol-4(5H)-ylidene]methyl]amino)benzoic acid (34.24% inhibition at 0.1 mM); 4-[(4Z)-3-methyl-5-oxo-4-[(2E)-3-phenylprop-2-en-1-ylidene]-4,5-dihydro-1H-pyrazol-1-yl]benzoic acid (77.26% inhibition at 0.1 mM); 4-[(E)-(4-hydroxyphenyl)diazenyl]benzoic acid (51.3% inhibition at 0.1 mM); 4-[(E)-(6-hydroxyquinolin-5-yl)diazenyl]benzoic acid (61.3% inhibition at 0.1 mM); 4-[(E)-[(4-bromo-3-chloro-2-hydroxyphenyl)methylidene]amino]benzoic acid (33.66% inhibition at 0.1 mM); 4-[5-[(1E)-3-(4-chloro-3-nitroanilino)-2-cyano-3-oxoprop-1-en-1-yl]furan-2-yl]benzoic acid (97.14% inhibition at 0.1 mM); 4-[5-[2-cyano-3-(3,4-dimethoxyanilino)-3-oxopropyl]furan-2-yl]benzoic acid; 4-[5-[2-cyano-3-(3,4-dimethylanilino)-3-oxopropyl]furan-2-yl]-3-fluorobenzoic acid; 4-[5-[2-cyano-3-(3,4-dimethylanilino)-3-oxopropyl]furan-2-yl]-3-methylbenzoic acid; 4-[5-[2-cyano-3-(3,4-dimethylanilino)-3-oxopropyl]furan-2-yl]benzoic acid; 4-[5-[2-cyano-3-(3,5-dichloroanilino)-3-oxopropyl]furan-2-yl]benzoic acid; 4-[5-[2-cyano-3-(3,5-dimethylanilino)-3-oxopropyl]furan-2-yl]benzoic acid; 4-[5-[2-cyano-3-(4-cyano-3-fluoroanilino)-3-oxopropyl]furan-2-yl]benzoic acid (competitive inhibitor); 4-[5-[3-(3-acetamidoanilino)-2-cyano-3-oxopropyl]furan-2-yl]benzoic acid; 5-(4-hydroxy-2,2-dimethyloxan-4-yl)-1,2-oxazole-3-carboxylic acid (17.41% inhibition at 0.1 mM); 5-(4-methylphenyl)-7-(trifluoromethyl)pyrazolo[1,5-a]pyrimidine-2-carboxylic acid (11.08% inhibition at 0.1 mM); 5-[(E)-(5-hydroxy-3-methyl-1-phenyl-1H-pyrazol-4-yl)diazenyl]-4H-pyrazole-3-carboxylic acid (70.03% inhibition at 0.1 mM); 6-carboxy-5-methyl-3-[2-(3-methylpiperidin-1-yl)-2-oxoethyl]-4-oxo-4,4a-dihydrothieno[2,3-d]pyrimidin-3-ium (15.43% inhibition at 0.1 mM); 7-(diethylamino)-2-oxo-2H-1-benzopyran-3-carboxylic acid (28.91% inhibition at 0.1 mM); methyl 4-[5-[2-cyano-3-(3,4-dimethylanilino)-3-oxopropyl]furan-2-yl]benzoate; no inhibition by (2E)-4,4-dihydroxy-N-[4-[(5-methyl-1,2-oxazol-3-yl)sulfamoyl]phenyl]but-2-enamide; structure-based discovery of selective small-molecul sirtuin 5 inhibitors. Synthesis of (E)-2-cyano-N-phenyl-3-(5-phenylfuran-2-yl)acrylamide derivatives/analogues, docking study, structure-activity relationship analyses, overview. No inhibition by 14 at 0.1 mM; nicotinamide (NAM, 70.57% inhibition at 0.1 mM)
IC50: 0.0457 mM for nicotinamide (pH 8.0, 37°C, recombinant enzyme)
pH optimum: 8 (assay at)
Temperature optimum: 37 °C (assay at)
Cloning: gene SIRT5, recombinant expression of N-terminally His-tagged enzyme in Escherichia coli strain Transetta(DE3)
Purification: recombinant N-terminally His-tagged enzyme from Escherichia coli strain Transetta(DE3) by nickel affinity chromatography, tag cleavage by TEV protease, and ultrafiltration
Names used: SIRT5; sirtuin 5

Kumar, S.; Lombard, D.B. Functions of the sirtuin deacylase SIRT5 in normal physiology and pathobiology (2018), Crit. Rev. Biochem. Mol. Biol., 53, 311-334 .
Organisms: Homo sapiens, Mus musculus
Protein: SIRT5 (Q9NXA8) [Homo sapiens]; Sirt5 (A0A1Y7VM56) [Mus musculus]
Natural substrates and products: SIRT5 catalyzes the removal of negatively charged lysine acyl modifications: succinyl, malonyl, and glutaryl groups. SIRT5 is selective only for 3-5 carbon chains acidic acyl modifications, and displays no detectable activity against either an acetyl modification, a neutral 2 carbon group, or an adipoyl, a 6-carbon acidic modification [Homo sapiens, Mus musculus]
Cofactors: NAD+ [Homo sapiens, Mus musculus]
Activators (+): SIRT can be targeted by small molecules [Mus musculus]; SIRT can be targetted via small molecules [Homo sapiens]
Inhibitors (-): SIRT can be targeted by small molecules, structure-activity relationship study leading to identification of SIRT5 selective inhibitors that exhibit sub-micromolar potency via a slow, tight-binding mechanism [Homo sapiens]; SIRT can be targeted by small molecules, structure-activity relationship study leading to identification of SIRT5 selective inhibitors that exhibited sub-micromolar potency via a slow, tight-binding mechanism [Mus musculus]; nicotinamide (NAM, feedback inhibitor. NAM is a pan sirtuin inhibitor) [Homo sapiens, Mus musculus]
Function: evolution (in mammals, the sirtuin family comprises seven members (SIRT1-7), which possess conserved NAD+-binding and catalytic domains, while their flanking N- and C-termini are distinct from one another, and contribute to differences in subcellular localization, enzymatic activity, and substrate specificity among sirtuin proteins. Phylogenetically, SIRT5 is distinct from other mammalian sirtuins, and belongs to the so-called class III sirtuin family, a family that includes mostly prokaryotic sirtuins. Mouse Sirt5 gene encodes a single protein of 310 amino acids, corresponding to human SIRT5 isoform 1) [Mus musculus]; evolution (in mammals, the sirtuin family comprises seven members (SIRT1-7), which possess conserved NAD+-binding and catalytic domains, while their flanking N- and C-termini are distinct from one another, and contribute to differences in subcellular localization, enzymatic activity, and substrate specificity among sirtuin proteins. Phylogenetically, SIRT5 is distinct from other mammalian sirtuins, and belongs to the so-called class III sirtuin family, a family that includes mostly prokaryotic sirtuins. The human SIRT5 gene encodes two main SIRT5 isoforms, SIRT5iso1 and SIRT5iso2 comprising 310 amino acids and 299 amino acids respectively, which differ slightly from one other at their C-termini, two other human SIRT5 isoforms (SIRT5iso3 and SIRT5iso4) have been reported. SIRT5iso3 is identical to SIRT5iso1 except that it lacks an internal sequence of 18 amino acids, while in SIRT5iso4 the initial 108 amino acids of SIRT5iso1 are missing, including the mitochondrial localization sequence. SIRT5iso4 completely aligns with amino acids 109-310 of SIRT5iso1. SIRT5 polymorphisms may impact human lifespan. Presence of a single-nucleotide polymorphism (SNP) (rs9382222) in a conserved region of the SIRT5 promoter correlates with reduced SIRT5 mRNA expression levels in the anterior cingulate cortex (ACC) region of the brain in individuals with the CC genotype relative to individuals with the CT genotype. SNP rs2841505 is associated with slightly reduced lifespan in cohort members with a GG genotype compared to those with other genotypes. Another SIRT5 SNP, rs4712047, displays gender-specific impact on the lifespan, females with a GG genotype exhibited an increased lifespan compared to those with a GA or a AA genotype, whereas males with a GG genotype display decreased lifespan compared to males with the other genotypes. Association of SIRT5 SNP rs2253217 with human lifespan, cohort members with TT genotype live longer than those with TC or CC genotype) [Homo sapiens]; malfunction (in addition to mitochondrial proteins, a large number of cytosolic and nuclear proteins exhibit increased succinylation, malonylation, and glutarylation upon SIRT5 deletion. Despite the broad expression and unique activity profile of SIRT5, which is non-redundant with other mitochondrial sirtuins, Sirt5 knockout (KO) mice display no strong phenotypes or major metabolic abnormalities, and germline ablation of Sirt5 is well tolerated in mice under basal, unstressed conditions. Sirt5 KO mice on the C57BL/6 background are born at a sub-Mendelian ratio, an effect not observed in Sirt5 KO 129/J background animals. Sirt5 ablation in mice causes a dramatic increase of Ksucc, Kmal, and Kglu levels, globally across multiple tissues and embryonic fibroblasts, while it has very little impact on Kac levels) [Mus musculus]; malfunction (SIRT5 polymorphisms may impact human lifespan. Presence of a single-nucleotide polymorphism (SNP) (rs9382222) in a conserved region of the SIRT5 promoter correlates with reduced SIRT5 mRNA expression levels in the anterior cingulate cortex (ACC) region of the brain in individuals with the CC genotype relative to individuals with the CT genotype. SNP rs2841505 is associated with slightly reduced lifespan in cohort members with a GG genotype compared to those with other genotypes. Another SIRT5 SNP, rs4712047, displays gender-specific impact on the lifespan, females with a GG genotype exhibited an increased lifespan compared to those with a GA or a AA genotype, whereas males with a GG genotype display decreased lifespan compared to males with the other genotypes. Association of SIRT5 SNP rs2253217 with human lifespan, cohort members with TT genotype live longer than those with TC or CC genotype. In addition to mitochondrial proteins, a large number of cytosolic and nuclear proteins exhibit increased succinylation, malonylation, and glutarylation upon SIRT5 deletion) [Homo sapiens]
Function: lysine succinylation (Ksucc), malonylation (Kmal), and glutarylation (Kglu), derived from succinyl-CoA, malonyl-CoA, and glutaryl-CoA respectively, have emerged as functionally important modifications, but most likely have distinct functions from Kac in regulating metabolism and other cellular processes. The presence of succinyl, malonyl, or glutaryl moiety confers upon a modified lysine residue a negative charge at physiological pH. SIRT5 preferentially catalyzes the removal of these negatively charged acidic modifications, thereby functioning as the dominant cellular desuccinylase, demalonylase, and deglutarylase. Compared to other sirtuins, SIRT5 possess a larger acyl binding pocket, able to accommodate these acyl modifications, which are bulkier than an acetyl group. The presence of alanine (Ala86), arginine (Arg105), and tyrosine (Tyr102) residues in the catalytic pocket of SIRT5 appears to be responsible for its specificity for negatively charged acyl groups [Homo sapiens, Mus musculus]; physiological function (role of SIRT5 as a significant regulator of cellular homeostasis in a context- and cell-type specific manner. SIRT5 regulates protein substrates involved in glycolysis, TCA cycle, fatty acid oxidation, electron transport chain, ketone body formation, nitrogenous waste management, and ROS detoxification, among other processes. SIRT5 plays pivotal roles in cardiac physiology and stress responses, and is involved in the regulation of numerous aspects of myocardial energy metabolism. SIRT5 is implicated in neoplasia, as both a tumor promoter and suppressor in a context-specific manner, and may serve a protective function in the setting of neurodegenerative disorders. SIRT5 displays a unique affinity for negatively charged acyl lysine modifications, and performs protein desuccinylation, demalonylation, and deglutarylation reactions. SIRT5 is selective only for 3-5 carbon chains acidic acyl modifications, and displays no detectable activity against either an acetyl modification, a neutral 2 carbon group, or an adipoyl, a 6-carbon acidic modification. SIRT5 regulates glycolysis, the TCA cycle and the electron transport chain. It plays a role in fatty acid beta-oxidation and promotes reactive oxygen species (ROS) detoxification. SIRT5 contributes to nitrogenous waste management and maintains cardiac homeostasis under stress. SIRT5 plays Janus-faced roles in cancer, it acts as a tumor promoter and s tumor suppressor. Role of SIRT5 in the pathogenesis of neurodegenerative disorders. Physiological function of SIRT5 , detailed overview) [Homo sapiens]; physiological function (role of SIRT5 as a significant regulator of cellular homeostasis in a context- and cell-type specific manner. SIRT5 regulates protein substrates involved in glycolysis, TCA cycle, fatty acid oxidation, electron transport chain, ketone body formation, nitrogenous waste management, and ROS detoxification, among other processes. SIRT5 plays pivotal roles in cardiac physiology and stress responses, and is involved in the regulation of numerous aspects of myocardial energy metabolism. SIRT5 is implicated in neoplasia, as both a tumor promoter and suppressor in a context-specific manner, and may serve a protective function in the setting of neurodegenerative disorders. SIRT5 displays a unique affinity for negatively charged acyl lysine modifications, and performs protein desuccinylation, demalonylation, and deglutarylation reactions. SIRT5 is selective only for 3-5 carbon chains acidic acyl modifications, and displays no detectable activity against either an acetyl modification, a neutral 2 carbon group, or an adipoyl, a 6-carbon acidic modification. SIRT5 regulates glycolysis, the TCA cycle and the electron transport chain. It plays a role in fatty acid beta-oxidation and promotes reactive oxygen species (ROS) detoxification. SIRT5 contributes to nitrogenous waste management and maintains cardiac homeostasis under stress. SIRT5 plays Janus-faced roles in cancer, it acts as a tumor promoter and s tumor suppressor. Role of SIRT5 in the pathogenesis of neurodegenerative disorders. Physiological function of SIRT5, detailed overview) [Mus musculus]
Expression: down-regulated (overexpression or metformin-mediated activation of AMPK inhibited SIRT5 expression) [Mus musculus]; SIRT5 expression is reported to be regulated by two major cellular regulators of metabolism, peroxisome proliferator-activated receptor coactivator-1alpha (PGC-1alpha), and AMP-activated protein kinase (AMPK) [Homo sapiens]; SIRT5 expression is reported to be regulated by two major cellular regulators of metabolism, peroxisome proliferator-activated receptor coactivator-1alpha (PGC-1alpha), and AMP-activated protein kinase (AMPK). PGC-1alpha overexpression or food withdrawal increases SIRT5 mRNA and protein levels in mouse primary hepatocytes, whereas overexpression or metformin-mediated activation of AMPK inhibits SIRT5 expression [Mus musculus]; up-regulated (PGC-1alpha overexpression or food withdrawal increases SIRT5 mRNA and protein levels in mouse primary hepatocytes) [Mus musculus]